MNXR187790: reaction in the MetaNetX namespace

Reaction: a DNA containing a mismatch + H2O = Uracil + DNA-containing-a-Apyrimidinic-Sites
Not balanced or not checked.
Compounds:
- a DNA containing a mismatch (MNXM11424; metacycM:DNA-with-mismatch)
- H2O (WATER; mnx:WATER), H2O, charge 0, SMILES [H]O[H]
- Uracil (MNXM1368457; seedM:cpd00092), C4H4N2O2, charge 0, SMILES O=C1CC=NC(=O)N1
- DNA-containing-a-Apyrimidinic-Sites (MNXM728959; seedM:cpd26906), C5H8O10P2*2, charge -2, SMILES [*]OP(=O)([O-])OC[C@H]1O[C@@H](O)C[C@@H]1OP(=O)([O-])O[*]

The same reaction in each source database:
- ModelSEED rxn48061: H2O + DNA-with-mismatch = Uracil + DNA-containing-a-Apyrimidinic-Sites
